SynGO synapse annotation of Ap2b1
GO-CAM causal activity model. Organism: Rattus norvegicus.
Rationale: AP2B1 was detected in SV biochemical fractions, and enriched as compared to the P2 fraction. This protein was also detected in SV biochemical fractions in Takamori et al. 2006 (PMID: 17110340).. Experimental description: M&M: "Brain Synaptosomes and SV Purifications. Synaptosomes (P2') and SVs were purified from whole brain of 4- to 6-wk-old Sprague-Dawley rats following the same protocols used in ref. 2 and previously described in ref. 34 for SV, and in ref. 4 for P2'."
Gene products: Ap2b1

Annotated activities:
1. activity of Ap2b1 [cell fractionation, mass spectrometry: PMID 33376223]
   occurs in: synaptic vesicle [PMID 33376223]